5-carboxamidotryptamine
Cavia porcellus, Comparative Toxicogenomics Database, MeSH C047087

5-carboxamidotryptamine binds to protein:
- HTR1B (PMID 11888550)

Effects on cell and tissue processes:
- 5-carboxamidotryptamine results in increased negative regulation of colon smooth muscle contraction, in Colon (PMID 7556392)
